Pathway figure: BCL-2 family: key mediators of the apoptotic response to targeted anti-cancer therapeutics
Paper: The BCL-2 family: key mediators of the apoptotic response to targeted anti-cancer therapeutics. Aaron N. Hata, et al. Cancer Discov. ;5(5):475-487. PMC4727530, Figure 2
Possible Homo sapiens genes, matched automatically to the figure's text: EGFR, BRAF, MTOR, KRAS, BAD

Caption: Examples of commonly occuring cancers driven by specific oncogenic driver mutations that result in constitutively activated downstream kinase signaing pathways and suppression of the mitochondrial apoptotic pathway. By inhibiting these pathways, targeted therapies lead to upregulation of pro-apoptotic BH3-only proteins and/or downregulation of pro-survival BCL-2 family proteins, ultimately inducing apoptosis. (See references: EGFR (, , , , ), BRAF (, , ), KRAS (), CML (, , ))
